Tgfbr3 (MGI:MGI:104637)
GO-CAM causal activity model. Organism: Mus musculus.

Annotated activities:
- Tgfbr3 acts causally upstream of or within blastocyst development [direct assay: PMID 9921650]
- Tgfbr3 acts causally upstream of or within blood vessel remodeling (occurs in palatal shelf) [mutant phenotype: PMID 25382630]
- Tgfbr3 acts causally upstream of or within positive regulation of canonical NF-kappaB signal transduction [mutant phenotype: PMID 17823118]
- Tgfbr3 acts causally upstream of or within positive regulation of BMP signaling pathway [mutant phenotype: PMID 25382630]
- Tgfbr3 acts causally upstream of or within negative regulation of epithelial to mesenchymal transition [mutant phenotype: PMID 17823118]
- Tgfbr3 acts causally upstream of or within osteoblast differentiation (occurs in palatal shelf) [mutant phenotype: PMID 25382630]
- Tgfbr3 acts causally upstream of or within in utero embryonic development [mutant phenotype: PMID 17704211]
- Tgfbr3 acts causally upstream of or within vasculogenesis (occurs in palatal shelf) [mutant phenotype: PMID 25382630]
- Tgfbr3 acts causally upstream of or within blood vessel development [mutant phenotype: PMID 17704211]
- Tgfbr3 acts causally upstream of or within positive regulation of cell population proliferation [mutant phenotype: PMID 25382630]
- Tgfbr3 acts causally upstream of or within roof of mouth development (results in development of palatal shelf) [mutant phenotype: PMID 25382630]
- Tgfbr3 acts causally upstream of or within negative regulation of epithelial cell migration [mutant phenotype: PMID 17823118]
- Tgfbr3 acts causally upstream of or within positive regulation of transforming growth factor beta receptor signaling pathway [mutant phenotype: PMID 25382630]
- Tgfbr3 acts causally upstream of or within negative regulation of apoptotic process involved in morphogenesis [mutant phenotype: PMID 25382630]
- Tgfbr3 has transforming growth factor beta receptor activity [mutant phenotype: PMID 17823118]
Other statements:
- Tgfbr3 (located in cytoplasm) [direct assay: PMID 9921650]
- Tgfbr3 (located in endoplasmic reticulum) [direct assay: PMID 9921650]